Curated chemical-gene interactions, Comparative Toxicogenomics Database
Organism: Sus scrofa

Effects on cell and tissue processes:
- the compound results in increased negative regulation of microtubule polymerization, in Cell-Free System (PMID 31385694)

Compound: Nocodazole (MeSH D015739)
